# L-amino-acid oxidase
KEGG ortholog K03334
Symbol: IL4I1
EC: 1.4.3.2

## Reactions catalysed
  L-Aspartate + H2O + Oxygen <=> Oxaloacetate + Ammonia + Hydrogen peroxide (R00357)
  L-Methionine + H2O + Oxygen <=> 4-Methylthio-2-oxobutanoic acid + Ammonia + Hydrogen peroxide (R00648)
  L-Tryptophan + H2O + Oxygen <=> Indolepyruvate + Ammonia + Hydrogen peroxide (R00677)
  L-Phenylalanine + H2O + Oxygen <=> Phenylpyruvate + Ammonia + Hydrogen peroxide (R00689)
  L-Tyrosine + H2O + Oxygen <=> 3-(4-Hydroxyphenyl)pyruvate + Ammonia + Hydrogen peroxide (R00729)
  L-Isoleucine + H2O + Oxygen <=> (S)-3-Methyl-2-oxopentanoic acid + Ammonia + Hydrogen peroxide (R02197)

## Pathways
  Alanine, aspartate and glutamate metabolism (map00250)
  Cysteine and methionine metabolism (map00270)
  Valine, leucine and isoleucine degradation (map00280)
  Tyrosine metabolism (map00350)
  Phenylalanine metabolism (map00360)
  Tryptophan metabolism (map00380)
  Phenylalanine, tyrosine and tryptophan biosynthesis (map00400)
  Isoquinoline alkaloid biosynthesis (map00950)
  Metabolic pathways (map01100)
  Biosynthesis of secondary metabolites (map01110)

## Modules
  Tyrosine degradation, tyrosine => homogentisate (M00044)

## Functional classification
  Enzymes > 1. Oxidoreductases > 1.4  Acting on the CH-NH2 group of donors > 1.4.3  With oxygen as acceptor > 1.4.3.2  L-amino-acid oxidase

## Genes in model organisms
  Homo sapiens (human): IL4I1
  Mus musculus (house mouse): Il4i1b, Lao1, Il4i1, 4930438A08Rik
  Bacillus subtilis subsp. subtilis 168: yobN
  Rattus norvegicus (rat): Il4i1, 4930438A08Rikl, Lao1
  Danio rerio (zebrafish): il4i1

## Cross-references
  GO: 0001716

## References
  Chu CC and Paul WE. Fig1, an interleukin 4-induced mouse B cell gene isolated by cDNA representational difference analysis. Proc Natl Acad Sci U S A 94:2507-12 (1997) PMID:9122225
  Mason JM et al. IL-4-induced gene-1 is a leukocyte L-amino acid oxidase with an unusual acidic pH preference and lysosomal localization. J Immunol 173:4561-7 (2004) doi:10.4049/jimmunol.173.7.4561
